Candidate Homo sapiens genes, from OCR of the figure and alias matching: WNT3A, SULF2, ROR2, MARCKS, APC, CTNNB1, FOXM1, CD44, LRP6, LRP5
Candidate Mus musculus genes, from OCR of the figure and alias matching: Wnt3a, Sulf2, Ror2, Marcks, Apc, Ctnnb1, Foxm1, Cd44, Myc, Lrp6, Lrp5

Caption: The canonical Wnt3a pathway. SULF-2 sulfatase 2, Ror2 an orphan receptor, belonging to the Ror family of receptor tyrosine kinases, MARCKs myristoylated alanine-rich C-kinase substrate, FAM129B family with sequence similarity 129, member B, FAK focal adhesion kinase, DKK1 Dickkopf-related protein 1, LRP5/6 lipoprotein receptor-related protein 5/6, Dvl disheveled, GSK-3β glycogen synthase kinase-3β, CK1 casein kinase 1, CtBP C-terminal binding protein, PPARγ peroxisome proliferator-activated receptor-gamma, TCF T-cell–specific transcription factor, LEF lymphoid enhancer-binding factor, FRP frizzled-related protein, Axin1/2 axis inhibition protein 1 and 2, APC adenomatous polyposis coli, FoxM1 forkhead box M1
Paper: Wnt3a: functions and implications in cancer. Sha He, et al. Chin J Cancer. 2015;34:50. PMC4593336, F1
Pathway figure: Canonical Wnt3a pathway
